MNXR131248: beta-glucosidase

Reaction: beta-D-glucose (MNXM1364060) + H(+) (MNXM1) + quercetin (MNXM620) = quercetin 7-O-beta-D-glucoside (MNXM739092) + H2O (WATER)
Mass and charge balanced.
EC numbers: 3.2.1.21 (beta-glucosidase)

The same reaction in each source database:
- SABIO-RK 12344: H2O + Quercetin 7-O-beta-D-glucoside = beta-D-Glucose + Quercetin
